Irani2015 - Genome-scale metabolic model of P.pastoris N-glycosylation (BioModels BIOMD0000001096): Golgi trasnport
Organism: Komagataella pastoris
1 reaction.

- CO2_CO2 [golgi] <=> CO2_CO2 [cytosol]. CO2 golgi transport, no gene assigned.